Variant: MCCC1 deficiency
KEGG variant 56922v1, Homo sapiens
Type: Loss of function
Gene: MCCC1  methylcrotonyl-CoA carboxylase subunit 1

[Variations]
- mutations; OmimVar: 609010

[Networks]
- Valine, leucine and isoleucine degradation (nt06024)

[Diseases]
- 3-Methylcrotonylglycinuria (H00181)

[References]
- Baumgartner MR et al. The molecular basis of human 3-methylcrotonyl-CoA carboxylase deficiency. J Clin Invest 107:495-504 (2001) PMID:11181649
